# Ioflupane I 123 (USAN)
KEGG drug D10014
Also called: Datscan (TN)

[Properties]
  Formula: C18H23FINO2
  Exact mass: 427.0769
  Mol weight: 431.28

[Efficacy]
  Diagnostic (SPECT imaging)

[Targets]
  SLC6A3 (DAT1)

[Pathways of the targets]
  Dopaminergic synapse (hsa04728)
  Parkinson disease (hsa05012)

[Classification]
  Anatomical Therapeutic Chemical (ATC) classification > V VARIOUS > V09 DIAGNOSTIC RADIOPHARMACEUTICALS > V09A CENTRAL NERVOUS SYSTEM > V09AB Iodine (123I) compounds > V09AB03 Iodine ioflupane (123I)
  Therapeutic category of drugs in Japan > 4  Agents affecting cellular function > 43  Radioactive drugs > 430  Radioactive drugs > 4300  Radioactive drugs
  Target-based classification of drugs > Transporters > Solute carrier family > SLC6 > SLC6A3 (DAT1)
  New drug approvals in the USA [br08319.html] > New molecular entities and new therapeutic biological products
  New drug approvals in Europe [br08329.html] > European public assessment reports (EPAR) authorised medicine
  New drug approvals in Japan [br08318.html] > Drugs with new active ingredients
  New drug approvals in the USA, Europe and Japan [br08328.html] > Approval dates by FDA, EMA and PMDA

[Comment]
  Diagnosis of Parkinson's disease (visualization for dopamine transporters: SLC6A3 (DAT1))
  Therapeutic category: 4300
  ATC code: V09AB03
  Product: D10014<JP/US>

[Cross-references]
  CAS: 155798-07-5
  PubChem: 135626735
  LigandBox: D10014
